Drug: Sodium lauryl sulfate (JP18/NF)
KEGG drug D01045

[Properties]
- Formula: C12H25O4S. Na
- Exact mass: 288.1371
- Mol weight: 288.38

[Efficacy]
- Pharmaceutic aid (surfactant)

[Classification]
- Drugs listed in the Japanese Pharmacopoeia > Chemicals

[Comment]
- Same as: C11166

[Cross-references]
- CAS: 151-21-3
- PubChem: 7848108
- LigandBox: D01045
- NIKKAJI: J817F
